Organism: Caulobacter vibrioides (strain NA1000 / CB15N) (Caulobacter crescentus)

Member: S-adenosylmethionine:tRNA ribosyltransferase-isomerase, gene queA (CCNA_01658), UniProt B8GVF3, EC 2.4.99.17
  7-aminomethyl-7-carbaguanosine(34) in tRNA + S-adenosyl-L-methionine = epoxyqueuosine(34) in tRNA + adenine + L-methionine + 2 H(+) [RHEA:32155]
  Location: Cytoplasm
  Evidence for the pathway: by sequence model
Member: NADPH-dependent 7-cyano-7-deazaguanine reductase, gene queF (CCNA_02737), UniProt B8H0X4, EC 1.7.1.13
  7-aminomethyl-7-carbaguanine + 2 NADP(+) = 7-cyano-7-carbaguanine + 2 NADPH + 3 H(+) [RHEA:13409]
  Location: Cytoplasm
  Function: Catalyzes the NADPH-dependent reduction of 7-cyano-7-deazaguanine (preQ0) to 7-aminomethyl-7-deazaguanine (preQ1).
  Evidence for the pathway: by sequence model

Pathway: tRNA-queuosine biosynthesis (trna modification) in Caulobacter vibrioides (strain NA1000 / CB15N) (Caulobacter crescentus).
